Organism: Bos taurus
Type: enzyme
EC: 2.7.11.1
General function: Involved in ATP binding
Specific function: Catalytic subunit of a constitutively active serine/threonine-protein kinase complex that phosphorylates a large number of substrates containing acidic residues C-terminal to the phosphorylated serine or threonine. Regulates numerous cellular processes, such as cell cycle progression, apoptosis and transcription, as well as viral infection. May act as a regulatory node which integrates and coordinates numerous signals leading to an appropriate cellular response. During mitosis, functions as a component of the p53/TP53-dependent spindle assembly checkpoint (SAC) that maintains cyclin-B-CDK1 activity and G2 arrest in response to spindle damage. Also required for p53/TP53-mediated apoptosis, phosphorylating 'Ser-392' of p53/TP53 following UV irradiation. Can also negatively regulate apoptosis. Phosphorylates the caspases CASP9 and CASP2 and the apoptotic regulator NOL3. Phosphorylation protects CASP9 from cleavage and activation by CASP8, and inhibits the dimerization of CASP2 and activation of CASP8. Regulates transcription by direct phosphorylation of RNA polymerases I, II, III and IV. Also phosphorylates and regulates numerous transcription factors including NF-kappa-B, STAT1, CREB1, IRF1, IRF2, ATF1, SRF, MAX, JUN, FOS, MYC and MYB. Phosphorylates Hsp90 and its co-chaperones FKBP4 and CDC37, which is essential for chaperone function. Regulates Wnt signaling by phosphorylating CTNNB1 and the transcription factor LEF1. Acts as an ectokinase that phosphorylates several extracellular proteins (By similarity). Phosphorylates PML at 'Ser-565' and primes it for ubiquitin-mediated degradation. Plays an important role in the circadian clock function by phosphorylating ARNTL/BMAL1 at 'Ser-90' which is pivotal for its interaction with CLOCK and which controls CLOCK nuclear entry. Phosphorylates CCAR2 at 'Thr-454' (By similarity).

## Associated metabolites
ADP

Protein: Casein kinase II subunit alpha (gene CSNK2A1, UniProt P68399, BMDBP01221)